A KEGG ortholog group

[Reactions catalysed]
  ATP + (2S,5S)-trans-Carboxymethylproline <=> AMP + Diphosphate + (3S,5S)-Carbapenam-3-carboxylic acid (R10556)

[Pathways]
  Carbapenem biosynthesis (map00332)
  Metabolic pathways (map01100)
  Biosynthesis of secondary metabolites (map01110)
  Quorum sensing (map02024)

[Modules]
  Carbapenem-3-carboxylate biosynthesis, pyrroline-5-carboxylate + malonyl-CoA => carbapenem-3-carboxylate (M00675)

[Functional classification]
  Enzymes > 6. Ligases > 6.3  Forming carbon-nitrogen bonds > 6.3.3  Cyclo-ligases > 6.3.3.6  this ortholog

The ortholog described above: carbapenam-3-carboxylate synthase
KEGG ortholog K18316
Symbol: cpmA, carA
EC: 6.3.3.6

[Cross-references]
  COG: COG0367

[References]
  Raber ML et al. A conserved tyrosyl-glutamyl catalytic dyad in evolutionarily linked enzymes: carbapenam synthetase and beta-lactam synthetase. Biochemistry 48:4959-71 (2009) doi:10.1021/bi900432n
